MNXR95988: R group artificial flux

Reaction: 4 (5Z,8Z,11Z,14Z,17Z)-eicosapentaenoyl-CoA [side 1] + 12 FADH2 [side 2] + CoA [side 2] + 8 NADPH [side 2] = 12 FAD [side 2] + 5 R group 2 Coenzyme A [side 1] + 8 NADP(+) [side 2]
Not balanced or not checked. Transport between compartments.
Compounds:
- (5Z,8Z,11Z,14Z,17Z)-eicosapentaenoyl-CoA (MNXM1105681; chebi:73862), C41H60N7O17P3S, charge -4, SMILES CC/C=C\C/C=C\C/C=C\C/C=C\C/C=C\CCCC(=O)SCCNC(=O)CCNC(=O)[C@H](O)C(C)(C)COP(=O)([O-])OP(=O)([O-])OC[C@H]1O[C@@H](N2C=NC3=C2N=CN=C3N)[C@H](O)[C@@H]1OP(=O)([O-])[O-]
- FADH2 (MNXM1105762; chebi:58307), C27H33N9O15P2, charge -2, SMILES CC1=CC2=C(C=C1C)N(C[C@H](O)[C@H](O)[C@H](O)COP(=O)([O-])OP(=O)([O-])OC[C@H]1O[C@@H](N3C=NC4=C3N=CN=C4N)[C@H](O)[C@@H]1O)C1=C(N2)C(=O)NC(=O)N1
- CoA (MNXM727276; chebi:57287), C21H32N7O16P3S, charge -4, SMILES CC(C)(COP(=O)([O-])OP(=O)([O-])OC[C@H]1O[C@@H](N2C=NC3=C2N=CN=C3N)[C@H](O)[C@@H]1OP(=O)([O-])[O-])[C@@H](O)C(=O)NCCC(=O)NCCS
- NADPH (MNXM738702; chebi:57783), C21H26N7O17P3, charge -4, SMILES NC(=O)C1=CN([C@@H]2O[C@H](COP(=O)([O-])OP(=O)([O-])OC[C@H]3O[C@@H](N4C=NC5=C4N=CN=C5N)[C@H](OP(=O)([O-])[O-])[C@@H]3O)[C@@H](O)[C@H]2O)C=CC1
- FAD (MNXM1364149; chebi:57692), C27H33N9O15P2, charge 0, SMILES CC1=CC2=C(C=C1C)N(C[C@H](O)[C@H](O)[C@H](O)COP(=O)(O)OP(=O)(O)OC[C@H]1O[C@@H](N3C=NC4=C3N=CN=C4N)[C@H](O)[C@@H]1O)C1=NC(=O)NC(=O)C1=N2
- R group 2 Coenzyme A (MNXM162348; biggM:R2coa_cho)
- NADP(+) (MNXM5; chebi:58349), C21H25N7O17P3, charge -3, SMILES NC(=O)C1=CC=C[N+]([C@@H]2O[C@H](COP(=O)([O-])OP(=O)([O-])OC[C@H]3O[C@@H](N4C=NC5=C4N=CN=C5N)[C@H](OP(=O)([O-])[O-])[C@@H]3O)[C@@H](O)[C@H]2O)=C1

The same reaction in each source database:
- BiGG ARTFR208_cho (R group artificial flux): 3 Flavin adenine dinucleotide oxidized [mitochondrion] + 2 Nicotinamide adenine dinucleotide phosphate [mitochondrion] + 1.25 R group 2 Coenzyme A [cytosol] = 0.25 Coenzyme A [mitochondrion] + 3 Flavin adenine dinucleotide reduced [mitochondrion] + 2 H+ [mitochondrion] + 2 Nicotinamide adenine dinucleotide phosphate - reduced [mitochondrion] + Timnodonyl coenzyme A [cytosol]
